Organism: Arabidopsis thaliana
Source: AraCyc 15.0

Reaction steps:
1. salicylate 2-O-β-D-glucoside => 2,5-dihydroxybenzoate 2-O-β-D-glucoside (EC 1.14.-.-)
   no enzyme is linked to this step in the database

Pathway name: salicylate glucosides biosynthesis I

Identifier: PWY-6621
Synonyms: 2,5-dihydroxybenzoate 2-O-β-D-glucoside biosynthesis; 2,5-dihydroxybenzoic acid 2-O-β-D-glucoside biosynthesis; salicylic acid glucosides biosynthesis I
Pathway class: Salicylate Biosynthesis
Evidence: experimental
References: PMID 18248508

Summary:
General Background

Salicylic acid (salicylate; SA) is an aromatic compound commonly found throughout the plant kingdom that is also found in some bacteria.

In plants SA affects numerous biological and physiological processes, including plant defense (via the systematic acquired resistance system [PMID 15283665, 12873532]), allelopathy, flowering, and stomatal movement. Given its important signaling role, plants often chemically modify SA by attaching glycosyl, methyl, or other groups to SA to alters its activity, volatility, or other properties. In particular, salicylate 2-O-β-D-glucoside (SAG) is believed to be more water-soluble than SA, thus enabling it enter the vacuole more easily via an ABC transporter or a H+-antiporter [PMID 15032822, 15871031]. This process may serve to prevent plants from being over-exposed to active SA and/or may enable the storage of this important signaling compound [PMID 18248508]. Notably, in some species, enzymes that perform this glucosylation are up-regulated as levels of SA rise.

About This Pathway

A number of plant species have been shown to perform the first step in this pathway and to catalyze the formation of SAG, such as Nicotiana tabacum (tobacco) [PMID 15871031] and Oryza sativa (rice) [PMID 12228500], but it is unclear whether they also hydroxylate this compound to form 2,5-dihydroxybenzoate 2-O-β-D-glucoside (DHB2G), as seen in Arabidopsis thaliana [PMID 18248508]. However DHB2G has been identified as a naturally occurring compound in other species, such as Cotoneaster orbicularis [PMID 10746883].
